Relations of Homo sapiens TAB3-AS2 in Comparative Toxicogenomics Database, through Pathway Commons
Pathway Commons computed the links between genes from records about chemicals. Many just mean that two genes share a chemical or a treatment in the cited papers.

TAB3-AS2 controls expression of TAB3 [PMID 33656867].
TAB3-AS2 is affected by hydroxyl [PMID 33656867]; ozone [PMID 33656867].